# Fatty acid biosynthesis in mitochondria, animals
KEGG module M00873
Class: Pathway modules > Lipid metabolism > Fatty acid metabolism

[Required orthologs, block by block]
Step 1: malonyl-CoA/methylmalonyl-CoA synthetase (ACSF3, K18660) Genes: human ACSF3; Arabidopsis AAE13.
Step 2: complex of NADH dehydrogenase (ubiquinone) 1 alpha/beta subcomplex 1, acyl-carrier protein (NDUFAB1, K03955) + [acyl-carrier-protein] S-malonyltransferase (fabD, MCAT, K00645) Genes: human NDUFAB1, MCAT; budding yeast ACP1, MCT1; Arabidopsis mtACP2, MTACP-1, mtACP3, EMB3147; E. coli fabD.
Step 3: 3-oxoacyl-[acyl-carrier-protein] synthase II (fabF, OXSM, K09458) Genes: human OXSM; budding yeast CEM1; Arabidopsis FAB1, AT2G04540, KASI; E. coli fabF.
Step 4: complex of carbonyl reductase 4 / 3-oxoacyl-[acyl-carrier protein] reductase beta subunit (CBR4, K11539) + 17beta-estradiol 17-dehydrogenase / 3alpha(17beta)-hydroxysteroid dehydrogenase (NAD+) / 3-oxoacyl-[acyl-carrier protein] reductase alpha subunit (HSD17B8, K13370) Genes: human CBR4, HSD17B8.
Step 5: 3-hydroxyacyl-thioester dehydratase, animal type (HTD2, K22540) Genes: human HTD2.
Step 6: mitochondrial enoyl-[acyl-carrier protein] reductase / trans-2-enoyl-CoA reductase (MECR, NRBF1, K07512) Genes: human MECR; budding yeast ETR1; Arabidopsis AT3G45770.

[Logical definition]
K18660 K03955+K00645 K09458 K11539+K13370 K22540 K07512

[Pathways]
- Fatty acid biosynthesis (map00061)
- Metabolic pathways (map01100)
- Fatty acid metabolism (map01212)
